Organism: Homo sapiens
Category: Signaling

Description
Cellular responses to dozens of cytokines and growth factors are mediated by the evolutionarily conserved Janus kinase/signal transducers and activators of transcription (JAK/STAT) signaling pathway. These responses include proliferation, differentiation, migration, apoptosis, and cell survival, depending on the signal, tissue, and cellular context. JAK/STAT signaling is essential for numerous developmental and homeostatic processes, including hematopoiesis, immune cell development, stem cell maintenance, organismal growth, and mammary gland development.

Proteins
Suppressor of cytokine signaling 7 (SOCS7, O14512); Suppressor of cytokine signaling 6 (SOCS6, O14544); Suppressor of cytokine signaling 5 (SOCS5, O75159); Interleukin-24 (IL24, Q13007); Ciliary neurotrophic factor (CNTF, P26441); Pro-epidermal growth factor (EGF, P01133); Interleukin-22 receptor subunit alpha-2 (IL22RA2, Q969J5); Tyrosine-protein kinase JAK1 (JAK1, P23458); Tyrosine-protein kinase JAK2 (JAK2, O60674); Tyrosine-protein kinase JAK3 (JAK3, P52333); Non-receptor tyrosine-protein kinase TYK2 (TYK2, P29597); Tyrosine-protein phosphatase non-receptor type 2 (PTPN2, P17706); Tyrosine-protein phosphatase non-receptor type 6 (PTPN6, P29350); Signal transducing adapter molecule 1 (STAM, Q92783); Signal transducing adapter molecule 2 (STAM2, O75886); Suppressor of cytokine signaling 4 (SOCS4, Q8WXH5); Signal transducer and activator of transcription 1-alpha/beta (STAT1, P42224); Signal transducer and activator of transcription 2 (STAT2, P52630); Signal transducer and activator of transcription 3 (STAT3, P40763); Signal transducer and activator of transcription 4 (STAT4, Q14765); Signal transducer and activator of transcription 5A (STAT5A, P42229); Signal transducer and activator of transcription 5B (STAT5B, P51692); Signal transducer and activator of transcription 6 (STAT6, P42226); Tyrosine-protein phosphatase non-receptor type 11 (PTPN11, Q06124); Growth factor receptor-bound protein 2 (GRB2, P62993); Phosphatidylinositol-4,5-bisphosphate 3-kinase catalytic subunit alpha isoform (PIK3CA, P42336); Phosphatidylinositol-4,5-bisphosphate 3-kinase catalytic subunit beta isoform (PIK3CB, P42338); Phosphatidylinositol-4,5-bisphosphate 3-kinase catalytic subunit delta isoform (PIK3CD, O00329); Phosphatidylinositol 3-kinase regulatory subunit alpha (PIK3R1, P27986); Phosphatidylinositol 3-kinase regulatory subunit beta (PIK3R2, O00459); Phosphatidylinositol 3-kinase regulatory subunit gamma (PIK3R3, Q92569); Cytokine-inducible SH2-containing protein (CISH, Q9NSE2); Son of sevenless homolog 1 (SOS1, Q07889); Son of sevenless homolog 2 (SOS2, Q07890); RAC-alpha serine/threonine-protein kinase (AKT1, P31749); RAC-beta serine/threonine-protein kinase (AKT2, P31751); RAC-gamma serine/threonine-protein kinase (AKT3, Q9Y243); Serine/threonine-protein kinase mTOR (MTOR, P42345); GTPase HRas (HRAS, P01112); RAF proto-oncogene serine/threonine-protein kinase (RAF1, P04049); Interferon regulatory factor 9 (IRF9, Q00978); CREB-binding protein (CREBBP, Q92793); Histone acetyltransferase p300 (EP300, Q09472); E3 SUMO-protein ligase PIAS1 (PIAS1, O75925); E3 SUMO-protein ligase PIAS2 (PIAS2, O75928); E3 SUMO-protein ligase PIAS3 (PIAS3, Q9Y6X2); E3 SUMO-protein ligase PIAS4 (PIAS4, Q8N2W9); Four and a half LIM domains protein 1 (FHL1, Q13642); Apoptosis regulator Bcl-2 (BCL2, P10415); Bcl-2-like protein 1 (BCL2L1, Q07817); Induced myeloid leukemia cell differentiation protein Mcl-1 (MCL1, Q07820); Serine/threonine-protein kinase pim-1 (PIM1, P11309); Myc proto-oncogene protein (MYC, P01106); G1/S-specific cyclin-D1 (CCND1, P24385); G1/S-specific cyclin-D2 (CCND2, P30279); G1/S-specific cyclin-D3 (CCND3, P30281); Cyclin-dependent kinase inhibitor 1 (CDKN1A, P38936); Aldehyde oxidase (AOX1, Q06278); Glial fibrillary acidic protein (GFAP, P14136); Suppressor of cytokine signaling 3 (SOCS3, O14543); Suppressor of cytokine signaling 2 (SOCS2, O14508); Suppressor of cytokine signaling 1 (SOCS1, O15524)

Compounds and other labels in the diagram
Anti-apoptosis; Apoptosis; CCND1; Cell-cycle inhibition; Cell-cycle progression; Cell cycle; Cell survival; Cytokine; Deoxyribonucleic acid (DNA); Differentiation; ECS Complex; Lipid metabolism; Proliferation; Proteasome; STAT dimerization

References
PMID 6151455, PMID 22383755, PMID 17312100

Pathway: Jak-STAT signalling pathway (PW064904)